Curated chemical-gene interactions, Comparative Toxicogenomics Database (part 8 of 8)
Organism: Homo sapiens

- [the compound results in decreased positive regulation of xenobiotic detoxification by transmembrane export across the plasma membrane] which results in increased export of the compound, in Mammary Glands, Human, Cell Line, Tumor (PMID 29625142)
- [the compound results in decreased positive regulation of xenobiotic detoxification by transmembrane export across the plasma membrane] which results in increased export of Taxoids analog, in Mammary Glands, Human, Cell Line, Tumor (PMID 29625142)
- N-(oxo-5,6-dihydrophenanthridin-2-yl)-N,N-dimethylacetamide hydrochloride inhibits the reaction [the compound results in increased protein poly-ADP-ribosylation], in Urinary Bladder, Cell Line, Tumor, Cell Nucleus (PMID 19426673)
- the compound results in increased protein poly-ADP-ribosylation, in Urinary Bladder, Cell Line, Tumor, Cell Nucleus (PMID 19426673)
- the compound results in increased protein poly-ADP-ribosylation, in HeLa Cells, Cell Nucleus (PMID 19426673)
- PARP1 protein affects the reaction [the compound results in increased protein poly-ADP-ribosylation], in Urinary Bladder, Cell Line, Tumor, Cell Nucleus (PMID 19426673)
- PARP1 protein affects the reaction [the compound results in increased protein poly-ADP-ribosylation], in HeLa Cells, Cell Nucleus (PMID 19426673)
- the compound results in increased pyroptosis, in Nasopharynx, Cell Line, Tumor (PMID 31993881)
- Cholestanols promotes the reaction [[the compound affects reactive oxygen species metabolic process] which results in increased abundance of Reactive Oxygen Species], in HeLa Cells (PMID 33422634)
- Glucosides promotes the reaction [[the compound affects reactive oxygen species metabolic process] which results in increased abundance of Reactive Oxygen Species], in HeLa Cells (PMID 33422634)
- the compound affects reactive oxygen species metabolic process, in HeLa Cells (PMID 33422634)
- the compound affects reactive oxygen species metabolic process, in HCT116 Cells, Intracellular Space (PMID 36683349)
- [the compound affects reactive oxygen species metabolic process] which results in increased abundance of Reactive Oxygen Species, in HeLa Cells (PMID 33422634)
- [the compound affects reactive oxygen species metabolic process] which results in increased abundance of Reactive Oxygen Species, in HCT116 Cells, Intracellular Space (PMID 36683349)
- the compound promotes the reaction [[Cholestanols affects reactive oxygen species metabolic process] which results in increased abundance of Reactive Oxygen Species], in HeLa Cells (PMID 33422634)
- the compound promotes the reaction [[Glucosides affects reactive oxygen species metabolic process] which results in increased abundance of Reactive Oxygen Species], in HeLa Cells (PMID 33422634)
- the compound results in increased regulation of ATP metabolic process, in Hematopoietic Stem Cells, Cells, Cultured (PMID 24126434)
- [the compound results in increased regulation of ATP metabolic process] which results in decreased abundance of Adenosine Triphosphate, in Hematopoietic Stem Cells, Cells, Cultured (PMID 24126434)
- Ivermectin promotes the reaction [the compound results in increased regulation of cell cycle], in Ovary, Epithelial Cells, Cell Line, Tumor (PMID 28811376)
- the compound results in increased regulation of cell cycle, in Ovary, Epithelial Cells, Cell Line, Tumor (PMID 28811376)
- [the compound results in increased susceptibility to Ivermectin] which results in increased regulation of cell cycle, in Ovary, Epithelial Cells, Cell Line, Tumor (PMID 28811376)
- [[piperine analog results in decreased expression of ABCB1 protein] which co-treated with the compound] affects regulation of cell cycle G2/M phase transition, in Ovary, Cell Line, Tumor (PMID 37244399)
- the compound results in decreased regulation of cellular response to drug, in A549 Cells (PMID 32217108)
- the compound results in decreased regulation of cellular response to drug, in HeLa Cells (PMID 34048126)
- [the compound results in decreased regulation of cellular response to drug] which results in decreased expression of CDH1 protein, in A549 Cells (PMID 32217108)
- [the compound results in decreased regulation of cellular response to drug] which results in decreased expression of CDH1 protein, in HeLa Cells (PMID 34048126)
- [the compound results in decreased regulation of cellular response to drug] which results in decreased susceptibility to Doxorubicin, in A549 Cells (PMID 32217108)
- [the compound results in decreased regulation of cellular response to drug] which results in decreased susceptibility to fosbretabulin, in A549 Cells (PMID 32217108)
- [the compound results in decreased regulation of cellular response to drug] which results in decreased susceptibility to the compound, in A549 Cells (PMID 32217108)
- [the compound results in decreased regulation of cellular response to drug] which results in increased expression of ABCB1 protein, in A549 Cells (PMID 32217108)
- [the compound results in decreased regulation of cellular response to drug] which results in increased expression of CDH2 protein, in A549 Cells (PMID 32217108)
- [the compound results in decreased regulation of cellular response to drug] which results in increased expression of CDH2 protein, in HeLa Cells (PMID 34048126)
- [the compound results in decreased regulation of cellular response to drug] which results in increased expression of FN1 protein, in HeLa Cells (PMID 34048126)
- [the compound results in decreased regulation of cellular response to drug] which results in increased expression of NOTCH1 protein, in HeLa Cells (PMID 34048126)
- [the compound results in decreased regulation of cellular response to drug] which results in increased expression of NOTCH1 protein modified form, in HeLa Cells (PMID 34048126)
- [the compound results in decreased regulation of cellular response to drug] which results in increased expression of SNAI1 protein, in HeLa Cells (PMID 34048126)
- [the compound results in decreased regulation of cellular response to drug] which results in increased expression of SNAI2 protein, in HeLa Cells (PMID 34048126)
- [the compound results in decreased regulation of cellular response to drug] which results in increased expression of VIM protein, in A549 Cells (PMID 32217108)
- [the compound results in decreased regulation of cellular response to drug] which results in increased expression of VIM protein, in HeLa Cells (PMID 34048126)
- [the compound results in decreased regulation of cellular response to drug] which results in increased expression of ZEB1 protein, in HeLa Cells (PMID 34048126)
- [the compound results in decreased regulation of cellular response to drug] which results in increased susceptibility to Triazoles analog, in A549 Cells (PMID 32217108)
- [[the compound results in decreased regulation of cellular response to drug] which results in increased susceptibility to Triazoles analog] which results in decreased expression of ABCB1 protein, in A549 Cells (PMID 32217108)
- [[the compound results in decreased regulation of cellular response to drug] which results in increased susceptibility to Triazoles analog] which results in decreased expression of CDH2 protein, in A549 Cells (PMID 32217108)
- [[the compound results in decreased regulation of cellular response to drug] which results in increased susceptibility to Triazoles analog] which results in decreased expression of TWIST1 protein, in A549 Cells (PMID 32217108)
- [[the compound results in decreased regulation of cellular response to drug] which results in increased susceptibility to Triazoles analog] which results in decreased expression of VIM protein, in A549 Cells (PMID 32217108)
- [[the compound results in decreased regulation of cellular response to drug] which results in increased susceptibility to Triazoles analog] which results in increased cleavage of CASP3 protein, in A549 Cells (PMID 32217108)
- [[the compound results in decreased regulation of cellular response to drug] which results in increased susceptibility to Triazoles analog] which results in increased cleavage of CASP8 protein, in A549 Cells (PMID 32217108)
- [[the compound results in decreased regulation of cellular response to drug] which results in increased susceptibility to Triazoles analog] which results in increased cleavage of PARP1 protein, in A549 Cells (PMID 32217108)
- [[the compound results in decreased regulation of cellular response to drug] which results in increased susceptibility to Triazoles analog] which results in increased expression of CDH1 protein, in A549 Cells (PMID 32217108)
- [[the compound results in decreased regulation of cellular response to drug] which results in increased susceptibility to Triazoles analog] which results in increased expression of FASLG protein, in A549 Cells (PMID 32217108)
- [[the compound results in decreased regulation of cellular response to drug] which results in increased susceptibility to Triazoles analog] which results in increased expression of FAS protein, in A549 Cells (PMID 32217108)
- [[Verapamil co-treated with N-(oxo-5,6-dihydrophenanthridin-2-yl)-N,N-dimethylacetamide hydrochloride] results in increased regulation of cellular response to drug] which results in increased import of the compound, in Urinary Bladder, Cell Line, Tumor (PMID 19426673)
- [Verapamil results in increased regulation of cellular response to drug] which results in increased import of the compound, in Urinary Bladder, Cell Line, Tumor (PMID 19426673)
- the compound results in decreased regulation of microtubule polymerization or depolymerization, in Mammary Glands, Human, Cell Line, Tumor (PMID 24028602)
- Cholestanols promotes the reaction [the compound affects regulation of mitochondrial membrane potential], in HeLa Cells, Mitochondria (PMID 33422634)
- Glucosides promotes the reaction [the compound affects regulation of mitochondrial membrane potential], in HeLa Cells, Mitochondria (PMID 33422634)
- isoliensinine promotes the reaction [the compound affects regulation of mitochondrial membrane potential], in Intestine, Large, Cell Line, Tumor, Mitochondria (PMID 37424111)
- the compound affects regulation of mitochondrial membrane potential, in HeLa Cells, Mitochondria (PMID 33422634)
- the compound affects regulation of mitochondrial membrane potential, in Intestine, Large, Cell Line, Tumor, Mitochondria (PMID 37424111)
- the compound promotes the reaction [Cholestanols affects regulation of mitochondrial membrane potential], in HeLa Cells, Mitochondria (PMID 33422634)
- the compound promotes the reaction [Glucosides affects regulation of mitochondrial membrane potential], in HeLa Cells, Mitochondria (PMID 33422634)
- the compound promotes the reaction [isoliensinine affects regulation of mitochondrial membrane potential], in Intestine, Large, Cell Line, Tumor, Mitochondria (PMID 37424111)
- the compound affects regulation of mitotic spindle assembly, in Lung, Cell Line, Tumor (PMID 29074359)
- the compound results in increased regulation of mitotic spindle organization, in Colon, Cell Line, Tumor (PMID 24976383)
- 2-(4-morpholinyl)-8-phenyl-4H-1-benzopyran-4-one promotes the reaction [the compound results in increased release of cytochrome c from mitochondria], in Urinary Bladder, Cell Line, Tumor (PMID 19426673)
- 2-(4-morpholinyl)-8-phenyl-4H-1-benzopyran-4-one promotes the reaction [the compound results in increased release of cytochrome c from mitochondria], in HeLa Cells (PMID 19426673)
- N-(oxo-5,6-dihydrophenanthridin-2-yl)-N,N-dimethylacetamide hydrochloride inhibits the reaction [the compound results in increased release of cytochrome c from mitochondria], in Urinary Bladder, Cell Line, Tumor (PMID 19426673)
- N-(oxo-5,6-dihydrophenanthridin-2-yl)-N,N-dimethylacetamide hydrochloride inhibits the reaction [the compound results in increased release of cytochrome c from mitochondria], in HeLa Cells (PMID 19426673)
- the compound results in increased release of cytochrome c from mitochondria, in Urinary Bladder, Cell Line, Tumor (PMID 19426673)
- the compound results in increased release of cytochrome c from mitochondria, in HeLa Cells (PMID 19426673)
- ABCB1 protein promotes the reaction [the compound results in decreased response to antineoplastic agent], in Mammary Glands, Human, Cell Line, Tumor (PMID 27664577)
- [Chlorpromazine results in increased response to antineoplastic agent] which results in increased susceptibility to the compound, in Mammary Glands, Human, Cell Line, Tumor (PMID 30703373)
- [Cisplatin co-treated with the compound] results in decreased response to antineoplastic agent, in Ovary, Cell Line, Tumor (PMID 20705681)
- [[Cisplatin co-treated with the compound] results in decreased response to antineoplastic agent] which results in decreased susceptibility to Cisplatin, in Ovary, Cell Line, Tumor (PMID 20705681)
- [[Cisplatin co-treated with the compound] results in decreased response to antineoplastic agent] which results in decreased susceptibility to Doxorubicin, in Ovary, Cell Line, Tumor (PMID 20705681)
- [[Cisplatin co-treated with the compound] results in decreased response to antineoplastic agent] which results in decreased susceptibility to Methotrexate, in Ovary, Cell Line, Tumor (PMID 20705681)
- [[Cisplatin co-treated with the compound] results in decreased response to antineoplastic agent] which results in decreased susceptibility to the compound, in Ovary, Cell Line, Tumor (PMID 20705681)
- [geraniol results in increased response to antineoplastic agent] which results in increased susceptibility to the compound, in PC-3 Cells (PMID 21371438)
- [Ivermectin results in increased response to antineoplastic agent] which results in increased susceptibility to the compound, in Ovary, Epithelial Cells, Cell Line, Tumor (PMID 28811376)
- [Methotrexate results in decreased response to antineoplastic agent] which results in decreased susceptibility to the compound, in MCF-7 Cells (PMID 24736981)
- [Methotrexate results in decreased response to antineoplastic agent] which results in decreased susceptibility to the compound, in Bone and Bones, Osteocytes, Cell Line, Tumor (PMID 25078587)
- the compound results in decreased response to antineoplastic agent, in Mammary Glands, Human, Cell Line, Tumor (PMID 27664577, 29625142)
- the compound results in decreased response to antineoplastic agent, in Ovary, Cell Line, Tumor (PMID 29618387)
- [the compound results in decreased response to antineoplastic agent] inhibits the reaction [the compound results in increased cleavage of CASP3 protein], in Mammary Glands, Human, Cell Line, Tumor (PMID 27664577)
- [the compound results in decreased response to antineoplastic agent] inhibits the reaction [the compound results in increased cleavage of CASP7 protein], in Mammary Glands, Human, Cell Line, Tumor (PMID 27664577)
- [the compound results in decreased response to antineoplastic agent] which affects the expression of ABCC2 mRNA, in Mammary Glands, Human, Cell Line, Tumor (PMID 27664577)
- [the compound results in decreased response to antineoplastic agent] which results in decreased expression of ABCC1 mRNA, in Mammary Glands, Human, Cell Line, Tumor (PMID 27664577)
- [the compound results in decreased response to antineoplastic agent] which results in decreased expression of ABCC3 mRNA, in Mammary Glands, Human, Cell Line, Tumor (PMID 27664577)
- [the compound results in decreased response to antineoplastic agent] which results in decreased expression of ABCC8 mRNA, in Mammary Glands, Human, Cell Line, Tumor (PMID 27664577)
- [the compound results in decreased response to antineoplastic agent] which results in decreased expression of ASPM mRNA, in Ovary, Cell Line, Tumor (PMID 29618387)
- [the compound results in decreased response to antineoplastic agent] which results in decreased expression of AURKA mRNA, in Ovary, Cell Line, Tumor (PMID 29618387)
- [the compound results in decreased response to antineoplastic agent] which results in decreased expression of BUB1 mRNA, in Ovary, Cell Line, Tumor (PMID 29618387)
- [the compound results in decreased response to antineoplastic agent] which results in decreased expression of BUBR1 protein, in Ovary, Cell Line, Tumor (PMID 29618387)
- [the compound results in decreased response to antineoplastic agent] which results in decreased expression of CCNB1 mRNA, in Ovary, Cell Line, Tumor (PMID 29618387)
- [the compound results in decreased response to antineoplastic agent] which results in decreased expression of CCNB1 protein, in Ovary, Cell Line, Tumor (PMID 29618387)
- [the compound results in decreased response to antineoplastic agent] which results in decreased expression of CENPE mRNA, in Ovary, Cell Line, Tumor (PMID 29618387)
- [the compound results in decreased response to antineoplastic agent] which results in decreased expression of CENPE protein, in Ovary, Cell Line, Tumor (PMID 29618387)
- [the compound results in decreased response to antineoplastic agent] which results in decreased expression of CENPF mRNA, in Ovary, Cell Line, Tumor (PMID 29618387)
- [the compound results in decreased response to antineoplastic agent] which results in decreased expression of CENPF protein, in Ovary, Cell Line, Tumor (PMID 29618387)
- [the compound results in decreased response to antineoplastic agent] which results in decreased expression of CKAP5 mRNA, in Ovary, Cell Line, Tumor (PMID 29618387)
- [the compound results in decreased response to antineoplastic agent] which results in decreased expression of COL18A1 mRNA, in Ovary, Cell Line, Tumor (PMID 29618387)
- [the compound results in decreased response to antineoplastic agent] which results in decreased expression of FAM72D mRNA, in Ovary, Cell Line, Tumor (PMID 29618387)
- [the compound results in decreased response to antineoplastic agent] which results in decreased expression of FAM83D mRNA, in Ovary, Cell Line, Tumor (PMID 29618387)
- [the compound results in decreased response to antineoplastic agent] which results in decreased expression of HMGB2 mRNA, in Ovary, Cell Line, Tumor (PMID 29618387)
- [the compound results in decreased response to antineoplastic agent] which results in decreased expression of HMGB3P24 mRNA, in Ovary, Cell Line, Tumor (PMID 29618387)
- [the compound results in decreased response to antineoplastic agent] which results in decreased expression of NDC80 mRNA, in Ovary, Cell Line, Tumor (PMID 29618387)
- [the compound results in decreased response to antineoplastic agent] which results in decreased expression of NEK2 mRNA, in Ovary, Cell Line, Tumor (PMID 29618387)
- [the compound results in decreased response to antineoplastic agent] which results in decreased expression of PMEPA1 mRNA, in Ovary, Cell Line, Tumor (PMID 29618387)
- [the compound results in decreased response to antineoplastic agent] which results in decreased expression of PTK2 mRNA, in Ovary, Cell Line, Tumor (PMID 29618387)
- [the compound results in decreased response to antineoplastic agent] which results in decreased expression of SERTAD4 mRNA, in Ovary, Cell Line, Tumor (PMID 29618387)
- [the compound results in decreased response to antineoplastic agent] which results in decreased expression of STMN3 mRNA, in Ovary, Cell Line, Tumor (PMID 29618387)
- [the compound results in decreased response to antineoplastic agent] which results in decreased expression of TMSB15B mRNA, in Ovary, Cell Line, Tumor (PMID 29618387)
- [the compound results in decreased response to antineoplastic agent] which results in decreased expression of UBE2C mRNA, in Ovary, Cell Line, Tumor (PMID 29618387)
- [the compound results in decreased response to antineoplastic agent] which results in decreased susceptibility to 10-deacetylpaclitaxel, in Mammary Glands, Human, Cell Line, Tumor (PMID 29625142)
- [the compound results in decreased response to antineoplastic agent] which results in decreased susceptibility to Docetaxel, in Mammary Glands, Human, Cell Line, Tumor (PMID 29625142)
- [the compound results in decreased response to antineoplastic agent] which results in decreased susceptibility to Docetaxel, in Ovary, Cell Line, Tumor (PMID 29618387)
- [the compound results in decreased response to antineoplastic agent] which results in decreased susceptibility to Docetaxel analog, in Mammary Glands, Human, Cell Line, Tumor (PMID 29625142)
- [the compound results in decreased response to antineoplastic agent] which results in decreased susceptibility to Doxorubicin, in Mammary Glands, Human, Cell Line, Tumor (PMID 27664577)
- [the compound results in decreased response to antineoplastic agent] which results in decreased susceptibility to Doxorubicin, in Ovary, Cell Line, Tumor (PMID 29618387)
- [the compound results in decreased response to antineoplastic agent] which results in decreased susceptibility to Epirubicin, in Ovary, Cell Line, Tumor (PMID 29618387)
- [the compound results in decreased response to antineoplastic agent] which results in decreased susceptibility to the compound, in Mammary Glands, Human, Cell Line, Tumor (PMID 27664577, 29625142)
- [the compound results in decreased response to antineoplastic agent] which results in decreased susceptibility to the compound, in Ovary, Cell Line, Tumor (PMID 29618387)
- [the compound results in decreased response to antineoplastic agent] which results in decreased susceptibility to Taxoids analog, in Mammary Glands, Human, Cell Line, Tumor (PMID 29625142)
- [the compound results in decreased response to antineoplastic agent] which results in increased expression of ABCB1 mRNA, in Mammary Glands, Human, Cell Line, Tumor (PMID 27664577)
- [the compound results in decreased response to antineoplastic agent] which results in increased expression of ABCB1 protein, in Mammary Glands, Human, Cell Line, Tumor (PMID 27664577)
- [the compound results in decreased response to antineoplastic agent] which results in increased expression of ABCB4 mRNA, in Mammary Glands, Human, Cell Line, Tumor (PMID 27664577)
- [the compound results in decreased response to antineoplastic agent] which results in increased expression of ABCB4 protein, in Mammary Glands, Human, Cell Line, Tumor (PMID 27664577)
- [the compound results in decreased response to antineoplastic agent] which results in increased expression of ABCC2 protein, in Mammary Glands, Human, Cell Line, Tumor (PMID 27664577)
- [the compound results in decreased response to antineoplastic agent] which results in increased expression of ABCC3 protein, in Mammary Glands, Human, Cell Line, Tumor (PMID 27664577)
- [the compound results in decreased response to antineoplastic agent] which results in increased expression of ABCC4 protein, in Mammary Glands, Human, Cell Line, Tumor (PMID 27664577)
- [the compound results in decreased response to antineoplastic agent] which results in increased expression of ABCC9 mRNA, in Mammary Glands, Human, Cell Line, Tumor (PMID 27664577)
- [the compound results in decreased response to antineoplastic agent] which results in increased expression of ABCG2 mRNA, in Mammary Glands, Human, Cell Line, Tumor (PMID 27664577)
- [the compound results in decreased response to antineoplastic agent] which results in increased expression of ABCG2 protein, in Mammary Glands, Human, Cell Line, Tumor (PMID 27664577)
- [the compound results in decreased response to antineoplastic agent] which results in increased expression of BNIP3 mRNA, in Ovary, Cell Line, Tumor (PMID 29618387)
- [the compound results in decreased response to antineoplastic agent] which results in increased expression of CFTR mRNA, in Mammary Glands, Human, Cell Line, Tumor (PMID 27664577)
- [the compound results in decreased response to antineoplastic agent] which results in increased expression of ENO2 mRNA, in Ovary, Cell Line, Tumor (PMID 29618387)
- [the compound results in decreased response to antineoplastic agent] which results in increased expression of PSME1 mRNA, in Ovary, Cell Line, Tumor (PMID 29618387)
- [the compound results in decreased response to antineoplastic agent] which results in increased expression of SPRY2 mRNA, in Ovary, Cell Line, Tumor (PMID 29618387)
- [the compound results in decreased response to antineoplastic agent] which results in increased expression of TCEAL9 mRNA, in Ovary, Cell Line, Tumor (PMID 29618387)
- [the compound results in decreased response to antineoplastic agent] which results in increased expression of TFPI2 mRNA, in Ovary, Cell Line, Tumor (PMID 29618387)
- [the compound results in decreased response to antineoplastic agent] which results in increased methylation of ABCB1 gene, in Mammary Glands, Human, Cell Line, Tumor (PMID 27664577)
- [Quercetin results in decreased response to antineoplastic agent] which results in decreased susceptibility to the compound, in Ovary, Cell Line, Tumor (PMID 24999622)
- [guajadial results in increased response to xenobiotic stimulus] which results in increased susceptibility to the compound, in MCF-7 Cells (PMID 30929998)
- [Vanadates results in increased response to xenobiotic stimulus] which results in increased uptake of the compound, in HCT116 Cells (PMID 33974899)
- the compound results in increased tubulin complex assembly, in Prostate, Cell Line, Tumor (PMID 30885713)
- the compound results in increased tubulin complex assembly, in Cell Line, Tumor (PMID 27391350)
- the compound results in decreased wound healing, spreading of cells, in HeLa Cells (PMID 28987329)
- [Carbon Monoxide results in decreased xenobiotic catabolic process] which results in decreased hydroxylation of the compound, in Liver, Microsomes (PMID 7908050)
- [[Carbon Monoxide results in decreased xenobiotic catabolic process] which results in decreased hydroxylation of the compound] which results in decreased chemical synthesis of 6-hydroxytaxol, in Liver, Microsomes (PMID 7908050)
- [Ethinyl Estradiol results in decreased xenobiotic catabolic process] which results in decreased hydroxylation of the compound, in Liver, Microsomes (PMID 7908050)
- [[Ethinyl Estradiol results in decreased xenobiotic catabolic process] which results in decreased hydroxylation of the compound] which results in decreased chemical synthesis of 6-hydroxytaxol, in Liver, Microsomes (PMID 7908050)
- [Midazolam results in decreased xenobiotic catabolic process] which results in decreased hydroxylation of the compound, in Liver, Microsomes (PMID 7908050)
- [[Midazolam results in decreased xenobiotic catabolic process] which results in decreased hydroxylation of the compound] which results in decreased chemical synthesis of 6-hydroxytaxol, in Liver, Microsomes (PMID 7908050)
- [Piperonyl Butoxide results in decreased xenobiotic catabolic process] which results in decreased hydroxylation of the compound, in Liver, Microsomes (PMID 7908050)
- [[Piperonyl Butoxide results in decreased xenobiotic catabolic process] which results in decreased hydroxylation of the compound] which results in decreased chemical synthesis of 6-hydroxytaxol, in Liver, Microsomes (PMID 7908050)
- [Quercetin results in decreased xenobiotic catabolic process] which results in decreased hydroxylation of the compound, in Liver, Microsomes (PMID 7908050)
- [[Quercetin results in decreased xenobiotic catabolic process] which results in decreased hydroxylation of the compound] which results in decreased chemical synthesis of 6-hydroxytaxol, in Liver, Microsomes (PMID 7908050)
- [Testosterone results in decreased xenobiotic catabolic process] which results in decreased hydroxylation of the compound, in Liver, Microsomes (PMID 7908050)
- [[Testosterone results in decreased xenobiotic catabolic process] which results in decreased hydroxylation of the compound] which results in decreased chemical synthesis of 6-hydroxytaxol, in Liver, Microsomes (PMID 7908050)
- [Verapamil results in decreased xenobiotic catabolic process] which results in decreased hydroxylation of the compound, in Liver, Microsomes (PMID 7908050)
- [[Verapamil results in decreased xenobiotic catabolic process] which results in decreased hydroxylation of the compound] which results in decreased chemical synthesis of 6-hydroxytaxol, in Liver, Microsomes (PMID 7908050)
- [Ketoconazole results in decreased xenobiotic metabolic process] which results in decreased oxidation of the compound, in Intestine, Large, Microsomes (PMID 12237780)
- the compound results in decreased xenobiotic metabolic process, in Microsomes, Liver (PMID 10874126)
- [the compound results in decreased xenobiotic metabolic process] which results in decreased chemical synthesis of 4-hydroxyretinoic acid, in Microsomes, Liver (PMID 10874126)
- [the compound results in decreased xenobiotic metabolic process] which results in decreased chemical synthesis of 4-oxoretinoic acid, in Microsomes, Liver (PMID 10874126)
- [the compound results in decreased xenobiotic metabolic process] which results in decreased hydroxylation of Tretinoin, in Microsomes, Liver (PMID 10874126)

Compound: Paclitaxel (MeSH D017239)
